Pathway: chorismate biosynthesis
Organism: Pseudomonas entomophila (strain DSM 28517 / CCUG 61470 / CECT 7985 / L48)

Class: Metabolic intermediate biosynthesis

Sub-pathway: chorismate from D-erythrose 4-phosphate and phosphoenolpyruvate
Step 2 of 7: 3-dehydroquinate synthase, gene aroB (PSEEN0335), UniProt Q1IGA7, EC 4.2.3.4
  7-phospho-2-dehydro-3-deoxy-D-arabino-heptonate = 3-dehydroquinate + phosphate [RHEA:21968]
  Cofactors: Co(2+), Zn(2+), NAD(+)
  Location: Cytoplasm
  Function: Catalyzes the conversion of 3-deoxy-D-arabino-heptulosonate 7-phosphate (DAHP) to dehydroquinate (DHQ).
  Evidence for the pathway: by sequence model
Step 5 of 7: Shikimate kinase, gene aroK (PSEEN0334), UniProt Q1IGA8, EC 2.7.1.71
  shikimate + ATP = 3-phosphoshikimate + ADP + H(+) [RHEA:13121]
  Cofactors: Mg(2+)
  Location: Cytoplasm
  Evidence for the pathway: by sequence model
Step 7 of 7: Chorismate synthase, gene aroC (PSEEN1529), UniProt Q1ID65, EC 4.2.3.5
  5-O-(1-carboxyvinyl)-3-phosphoshikimate = chorismate + phosphate [RHEA:21020]
  Cofactors: FMNH2
  Function: Catalyzes the anti-1,4-elimination of the C-3 phosphate and the C-6 proR hydrogen from 5-enolpyruvylshikimate-3-phosphate (EPSP) to yield chorismate, which is the branch point compound that serves as the starting substrate for the three terminal pathways of aromatic amino acid biosynthesis. This reaction introduces a second double bond into the aromatic ring system.
  Evidence for the pathway: by sequence model
